Ortholog: ceramide kinase-like protein
KEGG ortholog K19602
Symbol: CERKL

Diseases
  Retinitis pigmentosa (H00527)

Functional classification
  KEGG Orthology (KO) > Not Included in Pathway or Brite > Unclassified: signaling and cellular processes > Signaling proteins

Genes in model organisms
  Homo sapiens (human): CERKL
  Mus musculus (house mouse): Cerkl
  Rattus norvegicus (rat): Cerkl
  Danio rerio (zebrafish): cerkl

References
  Nevet MJ et al. Ceramide kinase-like (CERKL) interacts with neuronal calcium sensor proteins in the retina in a cation-dependent manner. Invest Ophthalmol Vis Sci 53:4565-74 (2012) PMID:22678504
  Li C et al. CERKL interacts with mitochondrial TRX2 and protects retinal cells from oxidative stress-induced apoptosis. Biochim Biophys Acta 1842:1121-9 (2014) PMID:24735978
